hsa-miR-5009-5p
Homo sapiens, miRTarBase

Content: experimentally tested microRNA to target interactions; genes are those of the organism named

Weak evidence from HITS-CLIP, PMID 19536157 (5):
ARK2C, HIPK3, RBM41, WDR33, ATAD2B

Weak evidence from HITS-CLIP, PMID 23313552 (2):
- PAFAH1B2 (platelet activating factor acetylhydrolase 1b catalytic subunit 2)
- REPIN1 (replication initiator 1)

Weak evidence from HITS-CLIP, PMID 23824327 (8):
CMKLR1, MYO18A, TGFB2, SPANXN1, OR6A2, SPANXN5, DENND6A, MGAT5

Weak evidence from HITS-CLIP, PMID 27418678 (1):
- TMEM233 (transmembrane protein 233)

Weak evidence from PAR-CLIP, PMID 20371350 (3):
ZNF425, ALDOA, OPHN1

Weak evidence from PAR-CLIP, PMID 22012620 (1):
KCNMB1

Weak evidence from PAR-CLIP, PMID 22100165 (3):
LRWD1 NUP205 NDOR1

Weak evidence from PAR-CLIP, PMID 22291592 (1):
FITM2

Weak evidence from PAR-CLIP, PMID 23446348 (2):
H2AC11, EN2

Weak evidence from PAR-CLIP, PMID 23592263 (3):
- CACNA2D3 (calcium voltage-gated channel auxiliary subunit alpha2delta 3)
- SACK1G (scaffolding CK1 anchoring protein G)
- SCAMP1 (secretory carrier membrane protein 1)

Weak evidence from PAR-CLIP, PMID 24398324 (1):
C6orf120

Weak evidence from PAR-CLIP, PMID 26701625 (1):
E2F6

Weak evidence from PAR-CLIP, PMID 27292025 (1):
- MORF4L2 (mortality factor 4 like 2)
